Relations of Homo sapiens NFX1 in Comparative Toxicogenomics Database, through Pathway Commons
This database curates links between chemicals and genes. Its gene-to-gene pairs are inferred by rule, often only because both genes are linked to the same chemical, so the cited papers may not show a direct effect.

NFX1 has its expression controlled by NOG [PMID 27188386].
NFX1 is affected by (-)-epigallocatechin 3-gallate [PMID 22079256]; 4-hydroxynon-2-enal [PMID 12419474]; FR900359 [PMID 37730182]; Lactic Acid [PMID 30851411]; N(alpha)-methyl-L-tryptophan [PMID 31054353]; Zinc deficiency [PMID 18593933]; aflatoxin B1 [PMID 27153756, 30157460]; all-trans-retinoic acid [PMID 33167477]; aristolochic acid A [PMID 33212167]; benzo[a]pyrene diol epoxide I [PMID 19150397]; bisphenol A [PMID 31601247]; caffeine [PMID 35688186]; coumarin [PMID 35688186]; cyclosporin A [PMID 20106945]; dorsomorphin [PMID 27188386]; doxorubicin [PMID 29803840]; formaldehyde [PMID 20655997]; fulvestrant [PMID 31601247]; methyl methanesulfonate [PMID 23649840]; ozone [PMID 35430440]; paracetamol [PMID 21420995, 32479839]; potassium chromate [PMID 22079256]; ribonucleotide; sodium arsenite [PMID 12760830, 25879800]; succimer [PMID 26378955].
NFX1 is affected by valproic acid [PMID 23179753, 25979313]; vorinostat [PMID 27188386].